Reaction: (+)-linalool hydro-lyase (myrcene-forming)
KEGG reaction R09702

[Equation]
(+)-Linalool <=> Myrcene + H2O

[Compounds]
H2O (C00001, H2O)
Myrcene (C06074, C10H16)
(+)-Linalool (C11389, C10H18O)

[Substrate-product pairs]
Myrcene / (+)-Linalool (RC02836)

[Pathways]
Monoterpenoid biosynthesis (map00902)
Biosynthesis of secondary metabolites (map01110)

[Enzymes]
linalool dehydratase (EC 4.2.1.127)

[Orthologs]
linalool dehydratase / geraniol isomerase (ldi, K20614)

[Cross-references]
RHEA: 30714
